Target: cyclin dependent kinase 2
Class: enzyme
Family: CDK1 subfamily
Genes: human CDK2; mouse Cdk2; rat Cdk2

Ligands:
Approved drug: culmerciclib (inhibitor, inhibition; pIC50 8.6; human; PMID 38670537)
Approved drug: trilaciclib (inhibitor, inhibition; pIC50 5.9; human; PMID 26826116)
AT-7519 (inhibitor, inhibition; pIC50 7.3; human; PMID 19174555)
AT-7519 (inhibitor; pKd 7.5; human; PMID 22037378)
AZD5438 (inhibitor, inhibition, selective; pIC50 8.2; human; PMID 19509270)
BMS-265246 (inhibitor, inhibition, selective; pIC50 8.1; human; PMID 21216932)
BMS-387032 (inhibitor, inhibition; pKd 7.2; human; PMID 22037378)
BMS-387032 (inhibitor, inhibition; pKi 7.4; human; PMID 23252711)
BS-181 (inhibitor, inhibition; pIC50 6.1; human; PMID 19638587)
BS-194 (inhibitor, inhibition; pIC50 8.5; human; PMID 21080703)
BX-795 (inhibitor, inhibition; pIC50 6.4; human; PMID 15772071)
BX-912 (inhibitor, inhibition; pIC50 6.2; human; PMID 15772071)
CDK inhibitor 4.35 (inhibitor, inhibition; pIC50 8.7; human; PMID 30943029)
CDK inhibitor 4.35 (inhibitor, inhibition; pIC50 8.2; human; PMID 30943029)
CGP74514A (inhibitor, inhibition, non-selective; pIC50 7.3; human; PMID 30234987)
CGP74514A (inhibitor, inhibition, non-selective; pIC50 7.6; human; PMID 30234987)
Cdk1/2 inhibitor III (inhibitor, inhibition; pIC50 9.3; human; PMID 15974571)
Cdk2 inhibitor III (inhibitor, inhibition; pIC50 6.3; human)
Cdk2 inhibitor IV (inhibitor, inhibition, non-selective; pIC50 6.4; human; PMID 30234987)
Cdk2 inhibitor IV (inhibitor, inhibition, non-selective; pIC50 6.4; human; PMID 16170024)
Cdk4 inhibitor (inhibitor, inhibition; pIC50 6.3; human; PMID 12747775)
Cdk4 inhibitor II (inhibitor, inhibition; pIC50 4.0; human; PMID 10632371)
Cdk4 inhibitor III (inhibitor, inhibition; pIC50 6.7; human; PMID 10743948)
ECI830 (inhibitor, inhibition, selective; pIC50 7.8; human)
INCB127443 (inhibitor, inhibition; pIC50 9.0; human)
JNJ-7706621 (inhibitor, inhibition; pIC50 8.7; human; PMID 15974571)
MK-8776 (inhibitor, inhibition; pIC50 6.8; human; PMID 21094607)
PF-06873600 (inhibitor, inhibition; pKi 9.9; human)
QR-6401 (inhibitor, inhibition; pIC50 9.4; human; PMID 36923916)
R547 (inhibitor, inhibition; pKi 8.5; human; PMID 17121911)
R547 (inhibitor, inhibition; pKd 9.3; human; PMID 22037378)
RGB-286638 (inhibitor, inhibition; pIC50 8.5; human; PMID 23807770)
RO3306 (inhibitor, inhibition; pIC50 6.7; human; PMID 30234987)
RO3306 (inhibitor, inhibition; pIC50 6.6; human; PMID 30234987)
SU9516 (inhibitor, inhibition, non-selective; pIC50 7.6; human; PMID 30234987)
SU9516 (inhibitor, inhibition; pIC50 7.7; human; PMID 11507069)
THAL-SNS-032 (inhibitor, inhibition; pIC50 7.2; human; PMID 29251720)
VTX-11e (inhibitor, inhibition; pKi 6.1; human; PMID 19827834)
aloisine (inhibitor, inhibition; pKi 9.3; human; PMID 22289061)
aloisine A (inhibitor, inhibition; pIC50 6.9; human; PMID 12519061)
alvocidib (inhibitor, inhibition; pIC50 6.4-7.0; human; PMID 8674031, 8002990)
aminopurvalanol A (inhibitor, inhibition; pIC50 7.6; human; PMID 18077363)
asnuciclib (inhibitor, inhibition; pKi 8.5; human; PMID 23301767)
bohemine (inhibitor, inhibition; pIC50 6.2; human; PMID 11896531)
compound 17 [PMID: 38325398] (inhibitor, inhibition; pIC50 9.5; human; PMID 38325398)
compound 3 [PMID: 19097791] (inhibitor, inhibition; pIC50 8.4; human; PMID 19097791)
compound 5g [PMID: 36385925] (inhibitor, inhibition; pIC50 8.6; human; PMID 36385925)
compound 89S [PMID: 19115845] (inhibitor, inhibition; pIC50 6.9; human; PMID 19115845)
compound 9b [PMID: 18986805] (inhibitor, inhibition; pIC50 9.0; human; PMID 18986805)
dinaciclib (inhibitor, inhibition; pIC50 9.0; human; PMID 24007471)
dinaciclib (inhibitor, inhibition; pIC50 8.7; human; PMID 30943029)
fadraciclib (inhibitor, inhibition; pIC50 7.7; human)
fadraciclib (inhibitor, inhibition; pIC50 7.1; human)
gatsuciclib (inhibitor, inhibition; pIC50 7.2; human)
gatsuciclib (inhibitor, inhibition; pIC50 8.1; human)
istisociclib (inhibitor, inhibition; pIC50 6.4; human; PMID 37967851)
kenpaullone (inhibitor, inhibition; pIC50 6.2; spiny starfish; PMID 10363974)
kinase inhibitor 2 [PMID: 30199702] (inhibitor, inhibition, non-selective; pIC50 7.2; human; PMID 30199702)
milciclib (inhibitor, inhibition; pIC50 7.3; human; PMID 19603809)
milciclib (inhibitor, inhibition; pIC50 6.2; human; PMID 30234987)
milciclib (inhibitor, inhibition; pIC50 7.0; human; PMID 30234987)
purvalanol A (inhibitor, inhibition; pIC50 7.5; human; PMID 9677190)
purvalanol B (inhibitor, inhibition; pIC50 8.2; human; PMID 9677190)
roniciclib (inhibitor, inhibition; pIC50 8.1; human; PMID 23671017)
samuraciclib (inhibitor, inhibition; pIC50 6.2; human; PMID 29545334)
seliciclib (inhibitor, inhibition; pKi 6.6; human; PMID 23252711)
tagtociclib (inhibitor, inhibition; pIC50 8.9; human; PMID 35485642)
tanuxiciclib (inhibitor, inhibition; pIC50 9.1; human)
tudociclib (inhibitor, inhibition; pIC50 7.7; human)
voruciclib (inhibitor, inhibition, non-selective; pIC50 6.7; human; PMID 26606677)
vustanaciclib (inhibitor, inhibition; pIC50 8.0; human)
zotiraciclib (inhibitor, inhibition; pIC50 7.9-8.3; human; PMID 22148278, 21860433)
CDK2 PROTAC 37 (binding; human; PROTAC degrader; PMID 40833690)